Reaction: 1,2-Diacyl-sn-glycerol(20:5(5Z,8Z,11Z,14Z,17Z)/16:0) + UDP-alpha-D-galactose = 1,2-Diacyl-3-O-galactosyl-sn-glycerol(20:5(5Z,8Z,11Z,14Z,17Z)/16:0) + UDP
Not balanced or not checked.
Compounds:
- 1,2-Diacyl-sn-glycerol(20:5(5Z,8Z,11Z,14Z,17Z)/16:0) (MNXM1091563; biggM:12dgr205n3160)
- UDP-alpha-D-galactose (MNXM1104754; chebi:66914), C15H22N2O17P2, charge -2, SMILES O=C1C=CN([C@@H]2O[C@H](COP(=O)([O-])OP(=O)([O-])O[C@H]3O[C@H](CO)[C@H](O)[C@H](O)[C@H]3O)[C@@H](O)[C@H]2O)C(=O)N1
- 1,2-Diacyl-3-O-galactosyl-sn-glycerol(20:5(5Z,8Z,11Z,14Z,17Z)/16:0) (MNXM1093377; biggM:mgdg205n3160)
- UDP (MNXM1102128; chebi:58223), C9H11N2O12P2, charge -3, SMILES O=C1C=CN([C@@H]2O[C@H](COP(=O)([O-])OP(=O)([O-])[O-])[C@@H](O)[C@H]2O)C(=O)N1

The same reaction in each source database:
- BiGG: H+ + UDP C9H11N2O12P2 + 1,2-Diacyl-3-O-galactosyl-sn-glycerol(20:5(5Z,8Z,11Z,14Z,17Z)/16:0) = UDPgalactose + 1,2-Diacyl-sn-glycerol(20:5(5Z,8Z,11Z,14Z,17Z)/16:0)

Names: Monogalactosyldiacylglycerol synthase(20:5(5Z,8Z,11Z,14Z,17Z)/16:0)

Source identifiers: BiGG MGDGS_EPA_PALM_h
MetaNetX MNXR159661
